perfluorooctane sulfonic acid
Cricetinae, Comparative Toxicogenomics Database, MeSH C076994

Perfluorooctane sulfonic acid results in increased expression of mRNA:
- PPARD (PMID 22057587)
